CTT1 (SGD:S000003320)
Organism: Saccharomyces cerevisiae S288C
Type: Gene Ontology causal activity model

Annotated activities:
- CTT1 has catalase activity [direct assay: PMID 19463791]
- CTT1 acts in response to reactive oxygen species [mutant phenotype: PMID 15893481]
Other statements:
- CTT1 (located in cytoplasm) [high throughput direct assay: PMID 14562095]